Curated chemical-gene interactions, Comparative Toxicogenomics Database
Organism: Rattus norvegicus

The compound affects the expression of mRNA:
- Col1a2, Postn, Runx2, Sp7, Sparc (PMID 24098073)

The compound affects the expression of protein:
- Bglap, Il6 (PMID 24098073)

Compound: gamma-oryzanol (MeSH C013172)
